iCHOv1_DG44: Bile Acid Biosynthesis
Organism: Cricetulus griseus
15 reactions and 9 genes.
The model file names no subsystems; reactions are grouped by the subsystem or pathway that their identifiers have in BiGG, VMH, KEGG or MetaCyc, so a group may be only a fragment of its pathway.

- H+ + Nicotinamide adenine dinucleotide - reduced + 7alpha-Hydroxy-5beta-cholestan-3-one -> Nicotinamide adenine dinucleotide + 3alpha,7alpha-Dihydroxy-5beta-cholestane in the cytosol. Aldo-keto reductase family 1, member C4 (chlordecone reductase; 3-alpha hydroxysteroid dehydrogenase, type I; dihydrodiol dehydrogenase 4) (EC 1.1.1.50), encoded by LOC100770100.
- H+ + Nicotinamide adenine dinucleotide - reduced + 7alpha,12alpha-Dihydroxy-5beta-cholestan-3-one -> Nicotinamide adenine dinucleotide + 3alpha,7alpha,12alpha-Trihydroxy-5beta-cholestane in the cytosol. Aldo-keto reductase family 1, member C4 (chlordecone reductase; 3-alpha hydroxysteroid dehydrogenase, type I; dihydrodiol dehydrogenase 4) (EC 1.1.1.50), encoded by LOC100770100.
- Choloyl-CoA(4-) + Taurine -> Coenzyme A + Taurocholic acid in the peroxisome/glyoxysome. Bile acid Coenzyme A: amino acid N-acyltransferase (EC 2.3.1.65), encoded by Baat.
- Chsterol c + H+ + Nicotinamide adenine dinucleotide phosphate - reduced + O2 -> H2O + Nicotinamide adenine dinucleotide phosphate + 24-Hydroxycholesterol in the endoplasmic reticulum. Cytochrome P450, family 46, subfamily A, polypeptide 1 (EC 1.14.13.98), encoded by LOC100759356 and Por.
- H+ + Nicotinamide adenine dinucleotide phosphate - reduced + O2 + 24-Hydroxycholesterol -> H2O + Nicotinamide adenine dinucleotide phosphate + 7-alpha,24(S)-Dihydroxycholesterol in the endoplasmic reticulum. Oxysterol 7-alpha-hydroxylase (EC 1.14.13.99), encoded by LOC100759356 and Por.
- H+ + Nicotinamide adenine dinucleotide phosphate - reduced + O2 + 25-Hydroxycholesterol -> H2O + Nicotinamide adenine dinucleotide phosphate + 7-alpha,25-Dihydroxycholesterol in the endoplasmic reticulum. Oxysterol 7alpha-hydroxylase (EC 1.14.13.100), encoded by LOC100754734 and Por.
- H+ + Nicotinamide adenine dinucleotide phosphate - reduced + O2 + 27-Hydroxycholesterol -> H2O + Nicotinamide adenine dinucleotide phosphate + 7-alpha,27-Dihydroxycholesterol in the endoplasmic reticulum. Oxysterol 7alpha-hydroxylase (EC 1.14.13.17), encoded by LOC100754734 and Por.
- ATP + Coenzyme A + 3alpha,7alpha-Dihydroxy-5beta-cholestanate -> AMP + 3alpha,7alpha-Dihydroxy-5beta-cholestanoyl-CoA + Diphosphate in the endoplasmic reticulum. Very-long-chain-fatty-acid-CoA ligase (EC 6.2.1.7), encoded by Slc27a2.
- 3alpha,7alpha,12alpha-Trihydroxy-5beta-cholestanoyl-CoA -> 3alpha,7alpha,12alpha-Trihydroxy-5beta-cholestanoyl-CoA(S) in the peroxisome/glyoxysome. Alpha-methylacyl-CoA racemase, encoded by LOC100758278.
- Choloyl-CoA(4-) + Glycine -> Coenzyme A + Glycocholate in the peroxisome/glyoxysome. Bile acid Coenzyme A: amino acid N-acyltransferase (EC 2.3.1.65), encoded by Baat.
- Nicotinamide adenine dinucleotide phosphate + 7 alpha-Hydroxycholesterol -> H+ + Nicotinamide adenine dinucleotide phosphate - reduced + 7alpha-Hydroxycholest-4-en-3-one in the endoplasmic reticulum. Hydroxy-delta-5-steroid dehydrogenase, 3 beta- and steroid delta-isomerase 7 (EC 1.1.1.181), encoded by Hsd3b7.
- H+ + Nicotinamide adenine dinucleotide phosphate - reduced + O2 + 7alpha-Hydroxycholest-4-en-3-one -> H2O + Nicotinamide adenine dinucleotide phosphate + 7alpha,12alpha-Dihydroxycholest-4-en-3-one in the endoplasmic reticulum. Sterol 12-alpha-hydroxylase (EC 1.14.13.95), encoded by LOC100770995.
- H+ + Nicotinamide adenine dinucleotide - reduced + O2 + 7alpha-Hydroxycholest-4-en-3-one -> H2O + Nicotinamide adenine dinucleotide + 7alpha,12alpha-Dihydroxycholest-4-en-3-one in the endoplasmic reticulum. Sterol 12-alpha-hydroxylase (nadh), encoded by LOC100770995.
- Nicotinamide adenine dinucleotide + 7 alpha-Hydroxycholesterol -> H+ + Nicotinamide adenine dinucleotide - reduced + 7alpha-Hydroxycholest-4-en-3-one in the endoplasmic reticulum. Hydroxy-delta-5-steroid dehydrogenase, 3 beta- and steroid delta-isomerase 7 (EC 1.1.1.181), encoded by Hsd3b7.
- Chenodeoxycholoyl coenzyme a + Taurine <-> Coenzyme A + Taurochenodeoxycholate in the peroxisome/glyoxysome. Bile acid Coenzyme A: amino acid N-acyltransferase (EC 2.3.1.65), encoded by Baat.

Genes: LOC100770100, Baat, LOC100759356, Por, LOC100754734, Slc27a2, LOC100758278, Hsd3b7, LOC100770995